Organism: Pseudomonas putida (strain GB-1)

Sub-pathway: menaquinol from 1,4-dihydroxy-2-naphthoate
Step 2 of 2: Ubiquinone/menaquinone biosynthesis C-methyltransferase UbiE, gene ubiE (PputGB1_5061), UniProt B0KM36, EC 2.1.1.163, 2.1.1.201
  a 2-demethylmenaquinol + S-adenosyl-L-methionine = a menaquinol + S-adenosyl-L-homocysteine + H(+) [RHEA:42640]
  a 2-methoxy-6-(all-trans-polyprenyl)benzene-1,4-diol + S-adenosyl-L-methionine = a 5-methoxy-2-methyl-3-(all-trans-polyprenyl)benzene-1,4-diol + S-adenosyl-L-homocysteine + H(+) [RHEA:28286]
  Function: Methyltransferase required for the conversion of demethylmenaquinol (DMKH2) to menaquinol (MKH2) and the conversion of 2-polyprenyl-6-methoxy-1,4-benzoquinol (DDMQH2) to 2-polyprenyl-3-methyl-6-methoxy-1,4-benzoquinol (DMQH2).
  Evidence for the pathway: by sequence model

Pathway: menaquinone biosynthesis (quinol/quinone metabolism) in Pseudomonas putida (strain GB-1).
